Progesterone Congeners
Homo sapiens, Comparative Toxicogenomics Database, MeSH D045167

Progesterone Congeners results in increased expression of mRNA:
- VEGFA (PMID 15860260)

Interactions in context:
- [Progesterone Congeners results in increased activity of PGR protein] which results in increased expression of VEGFA (PMID 15845615)
